Organism: Homo sapiens

Receptors in cell-cell communication lists:
- LRP6 (Low-density lipoprotein receptor-related protein 6): listed by Cellinker (via LIANA)

Ligand: KREMEN2
Protein name: Kremen protein 2